MCHR1: pathway-derived functional interactions
Reactome functional interaction network. Organism: Homo sapiens.

MCHR1 is acted on by [catalysis, shared input] CYSLTR1, CYSLTR2.
MCHR1 is functionally linked, without direction, to [same complex, shared input] GNA11, GNA14, GNA15, GNAI1, GNAI2, GNAI3, GNAQ, GNAT3, GNB1, GNG2, PMCH.
MCHR1 is inhibited by (-) [inhibition] GPSM1, GPSM3.